ITGA2b-ITGB3-TLN1 complex
Homo sapiens, CORUM

The purified talin binds to the cytoplasmic sequences of both alpha and beta subunits of this integrin. The regulated binding of talin to integrin beta tails is a final common element of cellular signaling cascades that control integrin activation (PMID:14526080).

Synonyms: integrin complex
Functions: protein binding
Disease: Disrupting the beta3 integrin-talin interaction blocks {alpha}IIb-beta3 activation and has a dramatic antithrombotic effect (PMID:17627302).
Cell line: blood cell
Purification: affinity chromatography technology
Reference: PMID 8663236

Subunits (3):
- ITGB3 (integrin subunit beta 3): Integrin beta-3
- TLN1 (talin 1): Talin-1
- ITGA2B (integrin subunit alpha 2b): Integrin alpha-IIb
